Reaction: Deoxypumiloside = camptothecin
Not balanced or not checked.
Compounds:
- Deoxypumiloside (MNXM7275; chebi:80685), C26H28N2O8, charge 0, SMILES C=C[C@H]1[C@H](O[C@@H]2O[C@H](CO)[C@@H](O)[C@H](O)[C@H]2O)OC=C2C(=O)N3CC4=C(N=C5C=CC=CC5=C4)[C@@H]3C[C@H]21
- camptothecin (MNXM8363; chebi:27656), C20H16N2O4, charge 0, SMILES CC[C@@]1(O)C(=O)OCC2=C1C=C1C3=NC4=C(C=CC=C4)C=C3CN1C2=O

The same reaction in each source database:
- KEGG: Deoxypumiloside <=> Camptothecin
- ModelSEED: Deoxypumiloside = Camptothecin

Names: R08490

Source identifiers: KEGG R08490, ModelSEED rxn12134
MetaNetX MNXR150292
